Organism: Homo sapiens
Source: HGNC, mainclass

Members (7):
CER1, DAND5, GREM1, GREM2, NBL1, SOST, SOSTDC1

Category: DAN family